NDUFV1 (NADH dehydrogenase (ubiquinone) flavoprotein 1, 51kDa)
Signalling relations curated in SPIKE. Organism: Homo sapiens.

- Member of: FP sub-complex (complex)
- Interacts with: EWSR1 (IP) [PMID 16189514, 16713569]